Automatic matches of the figure's words to Homo sapiens gene names (unchecked): SRC, PTK2, SLTM

Caption: Proposed role of ligand independent activation of c-Met involving a fibronectin/α5β1-integrin/c-Met/Src/FAK dependent signaling pathway.
Paper: Ligand independent activation of c-Met by fibronectin and α5β1-integrin regulates ovarian cancer invasion and metastasis. AK Mitra, et al. Oncogene. 2011 Mar 31;30(13):1566-1576. PMC3069218, Figure 6
Pathway figure: Ligand independent activation of c-Met by fibronectin and A5B1-integrin regulates ovarian cancer invasion and metastasis
